EC 4.3.2.6: gamma-L-glutamyl-butirosin B gamma-glutamyl cyclotransferase

Reaction catalysed:
- gamma-L-glutamyl-butirosin B = butirosin B + 5-oxo-L-proline
Comments:
- The enzyme catalyzes the last step in the biosynthesis of the aminoglycoside antibiotic butirosin B.
- The enzyme acts as a cyclotransferase, cleaving the amide bond via transamidation using the alpha-amine of the terminal gamma-L-glutamate of the side chain, releasing it as the cyclic 5-oxoproline.
Class: Lyases (EC 4.-.-.-) > Carbon-nitrogen lyases (EC 4.3.-.-) > Lyases acting on amides, amidines, etc (EC 4.3.2.-)
Rhea reactions: gamma-L-glutamyl-butirosin B = butirosin B + 5-oxo-L-proline (RHEA:33995)
Pathways recorded on its proteins:
- Antibiotic biosynthesis; butirosin biosynthesis (1)

Swiss-Prot proteins (1 in 1 organisms):
- Niallia circulans (Bacillus circulans): btrG (Q4H4F0)
